Probiotics in prevention and treatment of enteric infections: a comprehensive review
Role of probiotics in prevention and treatment of enteric infections: a comprehensive review. Zunaira Iqbal, et al. 3 Biotech. 2021 May;11(5):242. PMC8079594, F1

Effects of metabolites of probiotics on gut. Indole 3-propionic acid has the ability to bind to PXR thus upregulating the expression of tight junction protein. The indole-3-lactic acid activates AhRs of the gut epithelium and promotes the expression of IL-22. Isolated from LGG, the soluble proteins P40 and P75 can activate EGFR and subsequently control the expression of APRIL into the epithel and, therefore, stimulate cell secretion of lgA via B-cells. Besides, P40 and p75 maintain gut homeostasis by activating EGFR–PIK3–Akt signaling pathway to. Furthermore, these two proteins prevent tight junctional disruption of the pathways that rely on protein kinase-C. Butyrate can bind to the GPCR, like GPR41, GPR109A, and GPR43, and induce colonic epithel to produce IL-18. Butyrate also motivates gut epithelia O2 intakes to preserve HIF stability and to enhance the expression of HIF target genes that prevent barrier protective disease. Moreover, probiotic-based bacteriocins serve as colonizing peptides to enable producers to gain a competitive edge over other strains and to occupy niches in the intestines. Alternatively, bacteriocins has the ability to act as a killer peptide, which specifically prevents pathogen adhesion of the mucus layer and strengthens the first intestinal barrier (Liu et al. )

Text mining of the figure suggests these Homo sapiens genes: FFAR3, FFAR2, IL18, CUX1, HCLS1, TCF3, TNFRSF1B, KHSRP, PSIP1, SIGLEC7, IL9, RPSA, MAPK1, PSMD7, TP63, ARHGEF2, RABEPK, LANCL1, EBNA1BP2, BRMS1L, ARMH1, H3P28, HCAR2, EGFR, PIK3CA, PIK3CB, PIK3CD, PIK3CG, PIK3R3, PIK3R4, PIK3R5, PIK3R6, PIK3R1, PIK3R2, TNFSF13, ANP32B, PRRT2, PRKCA, PRKCB, PRKCD, PRKCE, PRKCG, PRKCH, PRKCI, PRKCQ, PRKCZ, PRKD3, AKT1, AKT2, AKT3, CD79A, NR1I2, AHR, IL22
